Organism: Drosophila melanogaster (Fruit fly)

Member: Heparan sulfate 2-O-sulfotransferase, gene Hs2st, UniProt P25722, EC 2.8.2.-
  Location: Golgi apparatus membrane; Single-pass type II membrane protein
  Function: Catalyzes the transfer of sulfate to the C2-position of selected hexuronic acid residues within the maturing heparan sulfate (HS).
  Evidence for the pathway: curator inference (PMID:17227754)
Member: Xylosyltransferase Oxt, gene Oxt, UniProt Q7KVA1, EC 2.4.2.26
  L-seryl-[protein] + UDP-alpha-D-xylose = 3-O-(beta-D-xylosyl)-L-seryl-[protein] + UDP + H(+) [RHEA:50192] PMID:11929872
  Cofactors: Ca(2+), Mn(2+), Mg(2+)
  Location: Endoplasmic reticulum membrane; Single-pass type II membrane protein. Golgi apparatus membrane; Single-pass type II membrane protein
  Function: Catalyzes the first step in biosynthesis of glycosaminoglycan (PubMed:11929872). Transfers D-xylose from UDP-D-xylose to specific serine residues of the core protein (PubMed:11929872).
Member: Exostosin-3, gene botv, UniProt Q9XZ08, EC 2.4.1.223
  3-O-(beta-D-GlcA-(1->3)-beta-D-Gal-(1->3)-beta-D-Gal-(1->4)-beta-D-Xyl)-L-seryl-[protein] + UDP-N-acetyl-alpha-D-glucosamine = 3-O-(alpha-D-GlcNAc-(1->4)-beta-D-GlcA-(1->3)-beta-D-Gal-(1->3)-beta-D-Gal-(1->4)-beta-D-Xyl)-L-seryl-[protein] + UDP + H(+) [RHEA:16221] PMID:11832488
  Cofactors: Mn(2+)
  Location: Endoplasmic reticulum membrane; Single-pass type II membrane protein. Golgi apparatus membrane; Single-pass type II membrane protein
  Function: Glycosyltransferase required for the biosynthesis of heparan-sulfate and responsible for the alternating addition of beta-1-4-linked glucuronic acid (GlcA) and alpha-1-4-linked N-acetylglucosamine (GlcNAc) units to nascent heparan sulfate chains. Plays a central role in diffusion of morphogens hedgehog (hh), wingless (wg) and Decapentaplegic (dpp) via its role in heparan sulfate proteoglycans (HSPGs) biosynthesis, HSPGs being required for movement of Hh, Dpp and wg morphogens.
Member: Bifunctional heparan sulfate N-deacetylase/N-sulfotransferase, gene sfl, UniProt Q9V3L1, EC 2.8.2.8, 3.-.-.-, 2.8.2.-
  alpha-D-glucosaminyl-[heparan sulfate](n) + 3'-phosphoadenylyl sulfate = N-sulfo-alpha-D-glucosaminyl-[heparan sulfate](n) + adenosine 3',5'-bisphosphate + 2 H(+) [RHEA:21980]
  Location: Golgi apparatus membrane; Single-pass type II membrane protein
  Function: Essential bifunctional enzyme that catalyzes both the N-deacetylation and the N-sulfation of glucosamine (GlcNAc) of the glycosaminoglycan in heparan sulfate. Modifies the GlcNAc-GlcA disaccharide repeating sugar backbone to make N-sulfated heparosan, a prerequisite substrate for later modifications in heparan sulfate biosynthesis. Plays a role in diffusion of morphogen wingless (wg) via its role in heparan sulfate proteoglycans (HSPGs) biosynthesis, HSPGs being required for movement of wg morphogens. Required for wg signaling during both embryonic and imaginal disk development. Also required for FGF receptor signaling.
Member: Exostosin-2, gene sotv, UniProt Q9Y169, EC 2.4.1.224, 2.4.1.225
  3-O-{[(1->4)-beta-D-GlcA-(1->4)-alpha-D-GlcNAc](n)-(1->4)-beta-D-GlcA-(1->3)-beta-D-Gal-(1->3)-beta-D-Gal-(1->4)-beta-D-Xyl}-L-seryl-[protein] + UDP-N-acetyl-alpha-D-glucosamine = 3-O-{alpha-D-GlcNAc-[(1->4)-beta-D-GlcA-(1->4)-alpha-D-GlcNAc](n)-(1->4)-beta-D-GlcA-(1->3)-beta-D-Gal-(1->3)-beta-D-Gal-(1->4)-beta-D-Xyl}-L-seryl-[protein] + UDP + H(+) [RHEA:16213]
  3-O-{alpha-D-GlcNAc-[(1->4)-beta-D-GlcA-(1->4)-alpha-D-GlcNAc](n)-(1->4)-beta-D-GlcA-(1->3)-beta-D-Gal-(1->3)-beta-D-Gal-(1->4)-beta-D-Xyl}-L-seryl-[protein] + UDP-alpha-D-glucuronate = 3-O-{[(1->4)-beta-D-GlcA-(1->4)-alpha-D-GlcNAc](n+1)-(1->4)-beta-D-GlcA-(1->3)-beta-D-Gal-(1->3)-beta-D-Gal-(1->4)-beta-D-Xyl}-L-seryl-[protein] + UDP + H(+) [RHEA:20908]
  Cofactors: Mn(2+)
  Location: Endoplasmic reticulum membrane; Single-pass type II membrane protein. Golgi apparatus membrane; Single-pass type II membrane protein
Member: Exostosin-1, gene ttv, UniProt Q9V730, EC 2.4.1.224, 2.4.1.225
  3-O-{[(1->4)-beta-D-GlcA-(1->4)-alpha-D-GlcNAc](n)-(1->4)-beta-D-GlcA-(1->3)-beta-D-Gal-(1->3)-beta-D-Gal-(1->4)-beta-D-Xyl}-L-seryl-[protein] + UDP-N-acetyl-alpha-D-glucosamine => 3-O-{alpha-D-GlcNAc-[(1->4)-beta-D-GlcA-(1->4)-alpha-D-GlcNAc](n)-(1->4)-beta-D-GlcA-(1->3)-beta-D-Gal-(1->3)-beta-D-Gal-(1->4)-beta-D-Xyl}-L-seryl-[protein] + UDP + H(+) [RHEA:16213] PMID:16303756
  3-O-{alpha-D-GlcNAc-[(1->4)-beta-D-GlcA-(1->4)-alpha-D-GlcNAc](n)-(1->4)-beta-D-GlcA-(1->3)-beta-D-Gal-(1->3)-beta-D-Gal-(1->4)-beta-D-Xyl}-L-seryl-[protein] + UDP-alpha-D-glucuronate => 3-O-{[(1->4)-beta-D-GlcA-(1->4)-alpha-D-GlcNAc](n+1)-(1->4)-beta-D-GlcA-(1->3)-beta-D-Gal-(1->3)-beta-D-Gal-(1->4)-beta-D-Xyl}-L-seryl-[protein] + UDP + H(+) [RHEA:20908] PMID:16303756
  Cofactors: Mn(2+)
  Location: Endoplasmic reticulum membrane; Single-pass type II membrane protein. Golgi apparatus membrane; Single-pass type II membrane protein
  Function: Glycosyltransferase required for the biosynthesis of heparan-sulfate and responsible for the alternating addition of beta-1-4-linked glucuronic acid (GlcA) and alpha-1-4-linked N-acetylglucosamine (GlcNAc) units to nascent heparan sulfate chains. Botv is the trigger of heparan sulfate chain initiation and polymerization takes place by a complex of ttv and sotv. Plays a central role in the diffusion of morphogens hedgehog (hh), wingless (wg) and decapentaplegic (dpp) via its role in heparan sulfate proteoglycans (HSPGs) biosynthesis which are required for movement of hh, dpp and wg morphogens.

Pathway: heparan sulfate biosynthesis (glycan metabolism) in Drosophila melanogaster (Fruit fly).
